Oxidoreductases; Acting on the CH-CH group of donors; With oxygen as acceptor
Rhea reaction RHEA:88247

Enzyme classification: EC 1.3.3.19, Oxidoreductases; Acting on the CH-CH group of donors; With oxygen as acceptor
Equation: an N-(fatty acyl)-L-tyrosine + O2 = a (2E)-N-acyl-2-dehydrotyrosine + H2O2
Left side:
- an N-(fatty acyl)-L-tyrosine [N-(fatty acyl)-L-tyrosine(1−)]: CHEBI:149739; formula C10H9NO4R, charge -1; SMILES *C(=O)N[C@@H](Cc1ccc(O)cc1)C(=O)[O-]
- O2 [dioxygen]: CHEBI:15379; formula O2, charge 0; SMILES O=O
Right side:
- a (2E)-N-acyl-2-dehydrotyrosine [a (2E)-N-acyl-2-dehydrotyrosine(1-)]: CHEBI:747697; formula C10H7NO4R, charge -1
- H2O2 [hydrogen peroxide]: CHEBI:16240; formula H2O2, charge 0; SMILES OO
Status: approved, chemically balanced.
Cross-references: MetaCyc RXN-25833
General form of 9 reaction(s):
- N-(heptanoyl)-L-tyrosine + O2 = (2E)-N-(heptanoyl)-2-dehydrotyrosine + H2O2 (RHEA:88451)
- N-(octanoyl)-L-tyrosine + O2 = (2E)-N-(octanoyl)-2-dehydrotyrosine + H2O2 (RHEA:88455)
- N-(nonanoyl)-L-tyrosine + O2 = (2E)-N-(nonanoyl)-2-dehydrotyrosine + H2O2 (RHEA:88459)
- N-(decanoyl)-L-tyrosine + O2 = (2E)-N-(decanoyl)-2-dehydrotyrosine + H2O2 (RHEA:88463)
- N-(undecanoyl)-L-tyrosine + O2 = (2E)-N-(undecanoyl)-2-dehydrotyrosine + H2O2 (RHEA:88467)
- N-(dodecanoyl)-L-tyrosine + O2 = (2E)-N-(dodecanoyl)-2-dehydrotyrosine + H2O2 (RHEA:88471)
- N-[(5Z)-dodecenoyl]-L-tyrosine + O2 = (2E)-N-[(5Z)-dodecenoyl]-2-dehydrotyrosine + H2O2 (RHEA:88475)
- N-(tridecanoyl)-L-tyrosine + O2 = (2E)-N-(tridecanoyl)-2-dehydrotyrosine + H2O2 (RHEA:88479)
- N-(tetradecanoyl)-L-tyrosine + O2 = (2E)-N-(tetradecanoyl)-2-dehydrotyrosine + H2O2 (RHEA:88483)

Literature: PMID:37328106, PMID:34099916
